MNXR131576: reaction in the MetaNetX namespace

Reaction: NADH (MNXM10) + indigo carmine (MNXM156780) = Leucoindigocarmine (MNXM168224) + NAD(+) (MNXM8)
Not balanced or not checked.
Compounds:
- NADH (MNXM10; chebi:57945), C21H27N7O14P2, charge -2, SMILES NC(=O)C1=CN([C@@H]2O[C@H](COP(=O)([O-])OP(=O)([O-])OC[C@H]3O[C@@H](N4C=NC5=C4N=CN=C5N)[C@H](O)[C@@H]3O)[C@@H](O)[C@H]2O)C=CC1
- indigo carmine (MNXM156780; chebi:31695), C16H8N2Na2O8S2, charge 0, SMILES O=C1C2=CC(S(=O)(=O)[O-])=CC=C2N/C1=C1/NC2=CC=C(S(=O)(=O)[O-])C=C2C1=O.[Na+].[Na+]
- Leucoindigocarmine (MNXM168224; sabiorkM:28116)
- NAD(+) (MNXM8; chebi:57540), C21H26N7O14P2, charge -1, SMILES NC(=O)C1=CC=C[N+]([C@@H]2O[C@H](COP(=O)([O-])OP(=O)([O-])OC[C@H]3O[C@@H](N4C=NC5=C4N=CN=C5N)[C@H](O)[C@@H]3O)[C@@H](O)[C@H]2O)=C1
EC numbers: 1

The same reaction in each source database:
- SABIO-RK 12898: NADH + H+ + Indigocarmine = NAD+ + Leucoindigocarmine
